Pathway: tetrahydrofolate interconversion
Organism: Salmonella dublin (strain CT_02021853)

Class: One-carbon metabolism

Member: Bifunctional protein FolD, gene folD (SeD_A0590), UniProt B5FLQ2, EC 1.5.1.5, 3.5.4.9
  (6R)-5,10-methylene-5,6,7,8-tetrahydrofolate + NADP(+) = (6R)-5,10-methenyltetrahydrofolate + NADPH [RHEA:22812]
  (6R)-5,10-methenyltetrahydrofolate + H2O = (6R)-10-formyltetrahydrofolate + H(+) [RHEA:23700]
  Evidence for the pathway: by sequence model
